chlorophyll a degradation I

Organisms with evidence: Zea mays, Arabidopsis thaliana, Raphanus sativus
Source: PlantCyc 17.0

Identifier: PWY-5098
Pathway class: Chlorophyll a Degradation
Expected taxonomic range: Viridiplantae
References: PMID 4437147, 14657372, 16448336, 15012204

Summary:
General Information: Chlorophyll degradation, corresponding to the loss of green color, is an integral part of leaf senescence and fruit ripening [PMID 16113212, 15012204, 10767575, 12675736]. Chlorophyll degradation occurs in plastids and is divided into early steps which are common to all plants and lead to the production of a colourless, blue-fluorescing intermediate (primary fluorescent chlorophyll catabolite or pFCC) via the formation of a red chlorophyll catabolite (RCC). The final steps of chlorophyll catabolism are species-specific and involve a diversity of modifications of pFCC before the catabolites are finally stored in the vacuole in the form of NCCs [PMID 15012204, 16448336]. NCCs share a common tetrapyrrolic skeleton with an oxygenolytically opened porphyrin macrocycle, with peripheral, species-specific modification at several side chains within different NCCs. The final conversion of modified FCCs to NCCs is a non-enzymatic reaction catalyzed by the acidic vacuolar pH. Enzymatic steps: One of the first step of chlorophyll degradation is dephytylation, or removal of the phytol moiety of the compound. A substantial portion of this phytol remains esterified with fatty acids and with acetic acid, whilst the rest is photooxidatively converted into various isoprenoid compounds. This step is catalyzed by chlorophyllases which have been described in several plants species (for review see [PMID 16448336]) and acts primarily on chlorophyll a. The second enzyme of the pathway, Mg dechelatase, remains elusive. This enzyme catalyzes the release of Mg2+ from chlorophyllide a in exchange from two protons to form pheophorbide a. Since the purification of the protein has been unsuccessful and has led to the detection of a low-molecular-weight compound rather than a protein, the removal of Mg2+ from chlorophyllide a has been postulated to be performed by a 'Mg-dechelating substance', or MCS. It is uncertain whether MCS represents an active cofactor of Mg-dechelatase. The structure of either Mg-dechelatase or MCS remains to be determined [PMID 16448336]. The next two steps are decisive in the loss of green colour. The ring-opening of, and production of the first identifiable colourless product pFCC from pheophorbide a requires two proteins from gerontoplasts membranes and stroma. Opening of the ring through oxygenolysis of pheophorbide a is catalyzed by the membrane-localized, nonheme iron-containing monooxygenase, pheophorbide a oxygenase (PaO) which yields red bilin RCC. This compound is channeled to RCCR which further reduces it to form pFCC. Both enzymes use reduced ferredoxin as immediate electron donor[PMID 15012204].

Steps:
1. chlorophyll a + H2O => H+ + chlorophyllide a + phytol (EC 3.1.1.14; RXN-7738)
   enzyme: chlorophyllase [Arabidopsis thaliana], encoded by CLH1 (AT1G19670); evidence: PMID 10611389, 11950974. Note: The Arabidopsis thaliana CLH1 gene was expressed in E. coli and shown to encode a protein with chlorophyllase activity. This enzyme catalyzes the hydrolysis of the ester bond of both chlorophyll a and b (with a preference for chlorophyll a), producing chlorophyllide a and b, respectively, and phytol. The hydrolytic esterase activity of the enzyme appears to be very specific to chlorophylls. Although chlorophyllases have been shown in several species to be glycosylated in vivo, and their activity enhanced by divalent cations and some detergents, the Arabidopsis recombinant protein produced in E. coli was functional and required no lipids or detergents for activity. Additionally, it was shown that the protein was equally efficient at pH 6.0 and 7.5; and stable at 4 ºC but less stable at 37 ºC. Its activity was greatly reduced in the presence of 0.2% to 1.0% (v/v) Triton X-100 or in acetone above 40% (v/v). Unlike its homologue CLH2, expression of CLH1 is upregulated by jasmonate.
   enzyme: chlorophyllase [Arabidopsis thaliana], encoded by CLH2 (AT5G43860); evidence: PMID 11950974, 10611389. Note: The Arabidopsis thaliana CLH2 gene was expressed in E. coli and shown to encode a protein with chlorophyllase activity. This enzyme catalyzes the hydrolysis of the ester bond of both chlorophyll a, producing chlorophyllide a and phytol. Unlike its homologue CLH1, expression of CLH2 is not regulated by jasmonate.
2. chlorophyllide a + 2 H+ => pheophorbide a + Mg2+ (EC 4.99.1.10; RXN-7739)
   no enzyme is linked to this step in the database
3. pheophorbide a + dioxygen + 2 reduced ferredoxin [iron-sulfur] cluster + 2 H+ => epoxypheophorbide a + H2O + 2 oxidized ferredoxin [iron-sulfur] cluster (RXN-17252)
   no enzyme is linked to this step in the database
4. epoxypheophorbide a + H2O => red chlorophyll catabolite (RXN-17253; spontaneous)
5. red chlorophyll catabolite + 2 reduced ferredoxin [iron-sulfur] cluster + 2 H+ => primary fluorescent chlorophyll catabolite + 2 oxidized ferredoxin [iron-sulfur] cluster (EC 1.3.7.12; RXN-7741)
   enzyme: red chlorophyll catabolite reductase [Arabidopsis thaliana], encoded by RCCR (AT4G37000); evidence: PMID 10743659, 12223835. Note: The Arabidopsis thaliana RCCR gene was expressed in E. coli and shown to encode a protein with red chlorophyll catabolite (RCC) reductase activity. This enzyme catalyzes the reduction of the C20/21 double bond of RCC to form a primary fluorescent catabolite (pFCC). This step depends on the presence of reduced ferredoxin (Fd) which is generated either by NADPH through the pentose phosphate cycle or by the action of photosystem I. The enzyme was shown to catalyze the formation of two stereoisomeric forms of pFCC: pFCC-1 and pFCC-2 (as well as another unidentified third catabolite). Interestingly, whilst the native enzyme would catabolize the formation of both stereoisomers, the E. coli recombinant protein would predominantly produce pFCC-1. It has been postulated that RCCR stereospecificity might be defined through its interaction with pheophorbide a oxygenase [PMID 12223836, 10743659].
6. pheophorbide a + H2O + H+ => pyropheophorbide a + methanol + CO2 (EC 3.1.1.82; 3.1.1.82-RXN)
   enzyme: pheophorbidase [Raphanus sativus], gene not recorded; evidence: PMID 16384908. Note: Pheophorbidase (PPD) catalyzes the conversion of pheophorbide a to a precursor of pyropheophorbide a, C-13(2)-carboxylPyroPheid a, by demethylation. The product undergoes a spontaneous decarboxylation to yield pyropheophorbide a. The enzyme activity sharply increased with the progression of senescence in radish. It exists in two forms: type 1 is induced by senescence, while type 2 is constitutively expressed. the enzyme has been purified from radish, and appears to be a homotetramer, potentially made of two pairs of homodimers. Recombinant PPD that had been expressed using the glutathione S-transferase (GST) fusion system had comparable activity to the native purified enzyme.
   follows step 2

Genes (3): CLH1, CLH2, RCCR
